EC 1.14.14.92: benzoate 4-monooxygenase (BRENDA)
Reaction: benzoate + [reduced NADPH-hemoprotein reductase] + O2 = 4-hydroxybenzoate + [oxidized NADPH-hemoprotein reductase] + H2O
Class: Oxidoreductases > Acting on paired donors, with incorporation or reduction of molecular oxygen > With reduced flavin or flavoprotein as one donor, and incorporation of one atom of oxygen into the other donor
Synonyms: An09g03500, benzoate 1,2-dioxygenase, benzoate 4-hydroxylase, benzoate para-hydroxylase, benzoate-4-hydroxylase, benzoate-p-hydroxylase, benzoic 4-hydroxylase, benzoic acid 4-hydroxylase, BphA, Cyp1, CYP53A15, CYP53B1, EC 1.14.13.12, hydroxylase, benzoate 4-, More, oxygenase, benzoate 4-mono-
BRENDA pathways: phenylpropanoid biosynthesis; suberin monomers biosynthesis
KEGG pathways: Aminobenzoate degradation; Benzoate degradation; Biosynthesis of secondary metabolites; Microbial metabolism in diverse environments; Phenylpropanoid biosynthesis; Ubiquinone and other terpenoid-quinone biosynthesis

Protein in Aspergillus niger: studied in [Reddy 1975, Shailubhai 1983, Van Den Brink 1996, Faber 2001]; bphA (P17549) [Antunes 2016]
Natural substrates and products in Aspergillus niger: benzoate + [reduced NADPH-hemoprotein reductase] + O2 -> 4-hydroxybenzoate + [oxidized NADPH-hemoprotein reductase] + H2O (enzyme is involved in degradation of chlorinated benzoic acid derivatives e.g. 2-chlorobenzoate and 3-chlorobenzoate) [Shailubhai 1983]
Substrates and products in Aspergillus niger: benzoate + NADPH + H+ + O2 <=> 4-hydroxybenzoate + NADP+ + H2O [Reddy 1975]; benzoate + [reduced NADPH-hemoprotein reductase] + O2 -> 4-hydroxybenzoate + [oxidized NADPH-hemoprotein reductase] + H2O (specific for benzoate, NADPH is absolutely required, 30% activity with ascorbate as electron donor) [Reddy 1975]; benzoate + [reduced NADPH-hemoprotein reductase] + O2 -> 4-hydroxybenzoate + [oxidized NADPH-hemoprotein reductase] + H2O [Van Den Brink 1996, Faber 2001, Antunes 2016]; 2-chlorobenzoate + [reduced NADPH-hemoprotein reductase] + O2 -> 2-chloro-4-hydroxybenzoate + [oxidized NADPH-hemoprotein reductase] + H2O [Faber 2001]; 2-fluorobenzoate + [reduced NADPH-hemoprotein reductase] + O2 -> 2-fluoro-4-hydroxybenzoate + [oxidized NADPH-hemoprotein reductase] + H2O [Faber 2001]; 2-hydroxybenzoate + [reduced NADPH-hemoprotein reductase] + O2 -> 2,4-dihydroxybenzoate + [oxidized NADPH-hemoprotein reductase] + H2O [Faber 2001]; 2-methylbenzoate + [reduced NADPH-hemoprotein reductase] + O2 -> 2-methyl-4-hydroxybenzoate + [oxidized NADPH-hemoprotein reductase] + H2O [Faber 2001]; 3-chlorobenzoate + [reduced NADPH-hemoprotein reductase] + O2 -> 3-chloro-4-hydroxybenzoate + [oxidized NADPH-hemoprotein reductase] + H2O [Faber 2001]; 3-fluorobenzoate + [reduced NADPH-hemoprotein reductase] + O2 -> 3-fluoro-4-hydroxybenzoate + [oxidized NADPH-hemoprotein reductase] + H2O [Faber 2001]; 3-hydroxybenzoate + [reduced NADPH-hemoprotein reductase] + O2 -> 3,4-dihydroxybenzoate + [oxidized NADPH-hemoprotein reductase] + H2O [Faber 2001]; 3-methoxybenzoate + [reduced NADPH-hemoprotein reductase] + O2 -> 3-methoxy-4-hydroxybenzoate + [oxidized NADPH-hemoprotein reductase] + H2O [Faber 2001]; 3-methylbenzoate + [reduced NADPH-hemoprotein reductase] + O2 -> 3-methyl-4-hydroxybenzoate + [oxidized NADPH-hemoprotein reductase] + H2O [Faber 2001]; nicotinate + [reduced NADPH-hemoprotein reductase] + O2 -> ? [Faber 2001]; picolinate + [reduced NADPH-hemoprotein reductase] + O2 -> ? [Faber 2001]
Cofactors in Aspergillus niger: tetrahydropteridine (required as prosthetic group, maximal activity with 6,7-dimethyl 5,6,7,8-tetrahydropteridine, 60% activity with biopterine and tetrahydrofolic acid) [Reddy 1975]
Metals and ions in Aspergillus niger: Fe2+ (required for activity) [Reddy 1975]
Activators (+) in Aspergillus niger: ascorbic acid (30% of activity with NADPH as electron donor) [Reddy 1975]
Inhibitors (-) in Aspergillus niger: 2,2'-dipyridyl (0.05 mM; 50% inhibition) [Reddy 1975]; 8-hydroxyquinoline (5 mM, complete inhibition) [Reddy 1975]; Cu2+ (0.001-0.01 mM, complete inhibition) [Reddy 1975]; diethyldithiocarbamate (5 mM, 95% inhibition) [Reddy 1975]; Hg2+ (0.001-0.01 mM, complete inhibition) [Reddy 1975]; Mg2+ (0.001-0.01 mM, complete inhibition) [Reddy 1975]; Mn2+ (0.001-0.01 mM, complete inhibition) [Reddy 1975]; Mo2+ (0.001-0.01 mM, complete inhibition) [Reddy 1975]; N-ethylmaleimide [Reddy 1975]; o-phenanthroline (0.05 mM, 70% inhibition) [Reddy 1975]; oxalate (2 mM, 20% inhibition) [Reddy 1975]; p-chloromercuribenzoate [Reddy 1975]; Zn2+ (0.001-0.01 mM, complete inhibition) [Reddy 1975]
KM in Aspergillus niger: 0.13 mM for benzoate [Reddy 1975]; 0.16 mM for NADPH [Reddy 1975]; 0.083 mM for benzoate [Faber 2001]; 0.086 mM for 3-Fluorobenzoate [Faber 2001]; 0.097 mM for 2-Fluorobenzoate [Faber 2001]; 0.127 mM for 3-chlorobenzoate [Faber 2001]; 0.189 mM for 3-Methoxybenzoate [Faber 2001]; 0.28 mM for 2-Hydroxybenzoate [Faber 2001]; 0.31 mM for 2-Chlorobenzoate [Faber 2001]; 0.673 mM for 3-methylbenzoate [Faber 2001]; 1.6 mM for 2-Methylbenzoate [Faber 2001]
kcat in Aspergillus niger: 0.04 s-1 for benzoate (reconstituted enzyme system consisting of benzoate 4-hydroxylase, cytochrome P450 reductase, NADPH and dilauroylphosphatidylcholine) [Van Den Brink 1996]; 2.33 s-1 for 2-Chlorobenzoate [Faber 2001]; 3.67 s-1 for 2-Methylbenzoate [Faber 2001]; 3.83 s-1 for picolinate [Faber 2001]; 4 s-1 for nicotinate [Faber 2001]; 4 s-1 for 3-Methoxybenzoate [Faber 2001]; 4 s-1 for benzoate (turnover rate in microsomes) [Faber 2001]; 4.17 s-1 for 2-Hydroxybenzoate [Faber 2001]; 4.33 s-1 for 2-Fluorobenzoate [Faber 2001]; 4.5 s-1 for benzoate [Faber 2001]; 4.5 s-1 for 3-hydroxybenzoate [Faber 2001]; 4.83 s-1 for 3-Fluorobenzoate [Faber 2001]; 6.17 s-1 for 3-chlorobenzoate [Faber 2001]; 6.17 s-1 for 3-methylbenzoate [Faber 2001]
Specific activity in Aspergillus niger: 0.0888 µmol/min/mg [Reddy 1975]; 0.26 µmol/min/mg (activity in cells grown on benzoate, 2-chlorobenzoate or 3-chlorobenzoate) [Shailubhai 1983]
Expression in Aspergillus niger: up-regulated (positively regulated at the transcriptional level by benzoic acid. Methyl benzoate and 4-aminobenzoate also act as inducers) [Antunes 2016]
Source tissue in Aspergillus niger: mycelium [Reddy 1975, Antunes 2016]
pH optimum in Aspergillus niger: 6.2 [Reddy 1975]
pH range in Aspergillus niger: 4.5-8 (approx. 35% of maximal activity at pH 4.5, approx. 15% of maximal activity at pH 8.0) [Reddy 1975]
Temperature optimum in Aspergillus niger: 30 °C [Reddy 1975]
Temperature range in Aspergillus niger: 25-38 °C (rapid decrease of activity above 38°C and below 25°C) [Reddy 1975]
pH stability in Aspergillus niger: 5.5-7.5 [Reddy 1975]
Stability in Aspergillus niger: benzoate stabilizes [Reddy 1975]; EDTA stabilizes [Reddy 1975]; glutathione stabilizes [Reddy 1975]
Storage in Aspergillus niger: 4°C, 24 h, 40% loss of activity [Reddy 1975]
Cloning in Aspergillus niger: coexpression of benzoate 4-hydroxylase and cytochrome P450 reductase in Aspergillus niger increases enzyme activity [Van Den Brink 1996]
Purification in Aspergillus niger: protamine sulfate, tricalcium phosphate gel, DEAE-cellulose, alumina C-gamma gel [Reddy 1975]; DEAE-Sepharose, benzoate-agarose [Faber 2001]
Names used in Aspergillus niger: An09g03500 [Antunes 2016]; BphA [Antunes 2016]

Protein in Pseudomonas sp.: studied in [Reddy 1976]
Substrates and products in Pseudomonas sp.: 4-chlorobenzoate + [reduced NADPH-hemoprotein reductase] + O2 -> ? [Reddy 1976]; 4-methylbenzoate + [reduced NADPH-hemoprotein reductase] + O2 -> ? [Reddy 1976]; benzoate + 6,7-dimethyltetrahydropterin + O2 <=> 4-hydroxybenzoate + oxidized 6,7-dimethyltetrahydropterin + H2O [Reddy 1976]; benzoate + NADH + H+ + O2 <=> 4-hydroxybenzoate + NAD+ + H2O [Reddy 1976]; benzoate + [reduced NADPH-hemoprotein reductase] + O2 -> 4-hydroxybenzoate + [oxidized NADPH-hemoprotein reductase] + H2O [Reddy 1976]
Cofactors in Pseudomonas sp.: tetrahydropteridine (essential for activity, hydroxylation is not supported when NADH, NADPH, dithiothreitol, 2-mercaptoethanol and ascorbic acid are added alone to the reaction mixture, stimulation when added together with tetrahydropteridine) [Reddy 1976]
Metals and ions in Pseudomonas sp.: Fe2+ (preincubation for 10 min in the presence of benzoate results in maximal activity) [Reddy 1976]
Activators (+) in Pseudomonas sp.: 2-mercaptoethanol (hydroxylation is not supported when NADH, NADPH, dithiothreitol, 2-mercaptoethanol and ascorbic acid are added alone to the reaction mixture, stimulation when added together with tetrahydropteridine) [Reddy 1976]; ascorbic acid (hydroxylation is not supported when NADH, NADPH, dithiothreitol, 2-mercaptoethanol and ascorbic acid are added alone to the reaction mixture, stimulation when added together with tetrahydropteridine) [Reddy 1976]; dithiothreitol (hydroxylation is not supported when NADH, NADPH, dithiothreitol, 2-mercaptoethanol and ascorbic acid are added alone to the reaction mixture, stimulation when added together with tetrahydropteridine) [Reddy 1976]
Inhibitors (-) in Pseudomonas sp.: 4-Chlorobenzoate [Reddy 1976]; 4-Methylbenzoate [Reddy 1976]; 4-nitrobenzoate (38% inhibition) [Reddy 1976]; benzaldehyde [Reddy 1976]; benzoate methyl ester (slight inhibition) [Reddy 1976]; Cu2+ (0.005 mM, 50% inhibition) [Reddy 1976]; Hg2+ (0.005 mM, 70% inhibition) [Reddy 1976]; m-Hydroxybenzoate (12% inhibition) [Reddy 1976]; salicylate (20% inhibition) [Reddy 1976]
Ki in Pseudomonas sp.: 0.75 mM for 4-nitrobenzoate [Reddy 1976]
KM in Pseudomonas sp.: 0.045 mM for NADH [Reddy 1976]; 0.045 mM for 6,7-dimethyltetrahydropterin [Reddy 1976]; 0.3 mM for benzoate [Reddy 1976]
Specific activity in Pseudomonas sp.: 33.92 µmol/min/mg [Reddy 1976]
Molecular weight in Pseudomonas sp.: 120000 Da (gel filtration) [Reddy 1976]
pH optimum in Pseudomonas sp.: 7.2 [Reddy 1976]
pH range in Pseudomonas sp.: 5.5-8.2 (approx. 30% of maximal activity at pH 5.5, approx. 35% of maximal activity at pH 8.2) [Reddy 1976]
Temperature optimum in Pseudomonas sp.: 34 °C [Reddy 1976]
Stability in Pseudomonas sp.: freezing and thawing has no effect [Reddy 1976]; quite stable in presence of benzoate [Reddy 1976]
Storage in Pseudomonas sp.: 0-4°C, enzyme concentration 0.050 mg/ml, pH 6.0-7.5, 15 days, no loss of activity [Reddy 1976]; 0-4°C, pH 7.2-8.0, Tris-HCl buffer, 24 h, 50% loss of activity [Reddy 1976]
Purification in Pseudomonas sp.: protamine sulfate, heat treatment, calcium phosphate gel, ammonium sulfate, DEAE-Sephadex, Sephadex G-150 [Reddy 1976]

Protein in Rhodotorula graminis: studied in [Durham 1984, McNamee 1985]
Substrates and products in Rhodotorula graminis: benzoate + NADPH + H+ + O2 <=> 4-hydroxybenzoate + NADP+ + H2O [McNamee 1985]; benzoate + [reduced NADPH-hemoprotein reductase] + O2 -> 4-hydroxybenzoate + [oxidized NADPH-hemoprotein reductase] + H2O [McNamee 1985]
Cofactors in Rhodotorula graminis: FAD (2fold stimulation of NADPH oxidation rate) [McNamee 1985]; pteridine independent activity [McNamee 1985]
Inhibitors (-) in Rhodotorula graminis: aminopterin (0.5 mM, 10% inhibition) [McNamee 1985]; Benzyl acetate (0.5 mM, 21% inhibition) [McNamee 1985]; benzyl alcohol (0.5 mM, 10% inhibition) [McNamee 1985]; benzylformate (0.5 mM, 10% inhibition) [McNamee 1985]; CO (44% inhibition) [McNamee 1985]; diethyldithiocarbamate (0.5 mM, 21% inhibition) [McNamee 1985]; iodoacetamide (5 mM, 43% inhibition) [McNamee 1985]; iodoacetate (5 mM, 23% inhibition) [McNamee 1985]; KCN (30 mM, 21% inhibition) [McNamee 1985]; p-hydroxymercuribenzoate (0.052 mM, 39% inhibition) [McNamee 1985]; phenylalanine (0.5 mM, 21% inhibition) [McNamee 1985]; Quinacrine (0.5 mM, 47% inhibition) [McNamee 1985]; quinine-HCl (0.5 mM, 42% inhibition) [McNamee 1985]; SKF-525A (cytochorme P450 inhibitor, 1 mM, 51% inhibition) [McNamee 1985]; trans-cinnamate (0.5 mM, 55% inhibition) [McNamee 1985]
KM in Rhodotorula graminis: 0.019 mM for NADPH [McNamee 1985]; 0.029 mM for benzoate [McNamee 1985]
Specific activity in Rhodotorula graminis: 0.041 µmol/min/mg (activity in cells grown on benzoate) [Durham 1984]
Localisation in Rhodotorula graminis: membrane (membrane associated) [McNamee 1985]
pH optimum in Rhodotorula graminis: 7.6 [McNamee 1985]

Protein in Cystobasidium minutum: red yeast [Fukuda 1996]; gene CYP53B1 [Shiningavamwe 2006]
Natural substrates and products in Cystobasidium minutum: benzoic acid + [reduced NADPH-hemoprotein reductase] + O2 -> 4-hydroxybenzoic acid + [oxidized NADPH-hemoprotein reductase] + H2O [Shiningavamwe 2006]
Substrates and products in Cystobasidium minutum: benzoate + [reduced NADPH-hemoprotein reductase] + O2 -> 4-hydroxybenzoate + [oxidized NADPH-hemoprotein reductase] + H2O [Fukuda 1996]; cinnamate + [reduced NADPH-hemoprotein reductase] + O2 -> 4-coumarate + [oxidized NADPH-hemoprotein reductase] + H2O (very low turnover rate) [Fukuda 1996]
Cofactors in Cystobasidium minutum: tetrahydropteridine has no effect on benzoate 4-hydroxylase activity [Fukuda 1996]
Inhibitors (-) in Cystobasidium minutum: CO (strong inhibition) [Fukuda 1996]; m-Hydroxybenzoate [Fukuda 1996]; salicylate [Fukuda 1996]
kcat in Cystobasidium minutum: 0.005 s-1 for cinnamate (reconstituted enzyme system consisting of benzoate 4-hydroxylase i.e. P450rm, cytochrome P450 reductase, NADPH and dilauroylphosphatidylcholine) [Fukuda 1996]; 0.667 s-1 for benzoate (reconstituted enzyme system consisting of benzoate 4-hydroxylase i.e. P450rm, cytochrome P450 reductase, NADPH and dilauroylphosphatidylcholine) [Fukuda 1996]; 1 s-1 for benzoate (turnover rate in microsomes) [Fukuda 1996]
Specific activity in Cystobasidium minutum: recombinant enzyme expressed in Yarrowia lipolytica clones, overview [Shiningavamwe 2006]
Localisation in Cystobasidium minutum: microsome (more than 90% of activity) [Fukuda 1996]
Cloning in Cystobasidium minutum: gene CYP53B1, functional overexpression in Yarrowia lipolytica strain UOFS Y-2366, multiple copies of CYP53B1 cDNA cloned under control of POX2 promoter, construction of several clones, feeding of stearic acid to the recombinant yeast leads to high accumulation of 4-hydroxybenzoate [Shiningavamwe 2006]
Names used in Cystobasidium minutum: benzoate para-hydroxylase [Shiningavamwe 2006]; CYP53B1 [Shiningavamwe 2006]

Protein in Phanerodontia chrysosporium: PcCYP1f (Q4H2B4) (white-rot fungus, a lignin-degrading basidiomycete, ATCC 34541) [Matsuzaki 2005]
Natural substrates and products in Phanerodontia chrysosporium: benzoic acid + [reduced NADPH-hemoprotein reductase] + O2 -> 4-hydroxybenzoic acid + [oxidized NADPH-hemoprotein reductase] + H2O (benzoic acid has a regulatory effect on the enzyme) [Matsuzaki 2005]
Substrates and products in Phanerodontia chrysosporium: 2-methylbenzoic acid + NADPH + O2 -> 4-hydroxy-2-methylbenzoic acid + NADP+ + H2O [Matsuzaki 2005]; 3-hydroxybenzoic acid + [reduced NADPH-hemoprotein reductase] + O2 -> 3,4-dihydroxybenzoic acid + [oxidized NADPH-hemoprotein reductase] + H2O (reaction of 3-hydroxybenzoate 4-monooxygenase, EC 1.14.13.23) [Matsuzaki 2005]; 3-methylbenzoic acid + [reduced NADPH-hemoprotein reductase] + O2 -> 4-hydroxy-3-methylbenzoic acid + [oxidized NADPH-hemoprotein reductase] + H2O [Matsuzaki 2005]; benzoic acid + [reduced NADPH-hemoprotein reductase] + O2 -> 4-hydroxybenzoic acid + [oxidized NADPH-hemoprotein reductase] + H2O [Matsuzaki 2005]
Metals and ions in Phanerodontia chrysosporium: Iron (heme iron, the heme-binding domain FSFGPRSCVG at residues 421430 is located in the C-terminal region) [Matsuzaki 2005]
Activators (+) in Phanerodontia chrysosporium: benzoic acid induces transcription of the gene encoding the enzyme and has a regulatory effect [Matsuzaki 2005]
Localisation in Phanerodontia chrysosporium: microsome [Matsuzaki 2005]
Subunits in Phanerodontia chrysosporium: x * 60000, about, amino acid sequence calculation [Matsuzaki 2005]
Molecular weight in Phanerodontia chrysosporium: 60000 Da (x * 60000, about, amino acid sequence calculation) [Matsuzaki 2005]
pH optimum in Phanerodontia chrysosporium: 7.4 (assay at) [Matsuzaki 2005]
Temperature optimum in Phanerodontia chrysosporium: 30 °C (assay at) [Matsuzaki 2005]
Cloning in Phanerodontia chrysosporium: gene CYP1f, DNA and amino acid sequence determination and analysis, five introns and six exons, functional expression in Pichia pastoris [Matsuzaki 2005]
Names used in Phanerodontia chrysosporium: Cyp1 [Matsuzaki 2005]; the enzyme belongs to the cytochrome P450 CYP53 family, cf. EC 1.14.13.23 [Matsuzaki 2005]

Protein in Curvularia lunata: CYP53A15 (B8QM33) [Berne 2012, Korosec 2014]
Inhibitors (-) in Curvularia lunata: 2-phenylpyrimidine-5-carboxylic acid (second best inhibitor among hit compounds, good behaviour in the spectral binding assay but weak antifungal activity) [Berne 2012]; 3-methyl-4-(1H-pyrrol-1-yl)benzoic acid (best inhibitor among hit compounds, best in the spectral binding assay and has second best antifungal activity) [Berne 2012]; (E)-1-(4-methylpiperidin-1-yl)-3-phenylprop-2-en-1-one (competitive inhibitor) [Korosec 2014]
Ki in Curvularia lunata: 0.0017 mM for 3-methyl-4-(1H-pyrrol-1-yl)benzoic acid (pH 7.4, 22°C) [Berne 2012]; 0.00181 mM for 2-phenylpyrimidine-5-carboxylic acid (pH 7.4, 22°C) [Berne 2012]
Function in Curvularia lunata: drug target (the enzyme is involved in detoxification of benzoate, a key intermediate in aromatic compound metabolism in fungi. Because this enzyme is unique to fungi, it is a promising drug target in fungal pathogens of other eukaryotes) [Korosec 2014]; metabolism (the enzyme is involved in detoxification of benzoate, a key intermediate in aromatic compound metabolism in fungi) [Korosec 2014]
Crystal structure in Curvularia lunata: molecular docking and 3D simulation of inhibition. Reaction mechanism assumes that the enzyme is membrane-bound and suggests that the hydrophobic ligands enter the active site through a channel, that is surrounded by numerous nonpolar residues including four prolines and is adjacent to the membrane-anchoring N-terminus [Berne 2012]
Cloning in Curvularia lunata: His-tagged benzoate 4-monooxygenase is expressed in Escherichia coli C43(DE3) cells [Korosec 2014]
Application in Curvularia lunata: medicine (the enzyme is involved in detoxification of benzoate, a key intermediate in aromatic compound metabolism in fungi. Because this enzyme is unique to fungi, it is a promising drug target in fungal pathogens of other eukaryotes) [Korosec 2014]; pharmacology (the enzyme is involved in detoxification of benzoate, a key intermediate in aromatic compound metabolism in fungi. Because this enzyme is unique to fungi, it is a promising drug target in fungal pathogens of other eukaryotes. By identifying selected derivatives of cinnamic acid as possible antifungal drugs, and CYP53 family enzymes as their targets, a potential inhibitor-target system for antifungal drugs is developed) [Korosec 2014]
Names used in Curvularia lunata: CYP53A15 [Berne 2012, Korosec 2014]

Protein in Chromohalobacter sp. HS-2: benA (A8I4E8), benB (A8I4F1), benC (A8I4F4) (benA (A8I4E8): ben A subunits; isolated from salted fermented clams; benB (A8I4F1): ben B subunits; isolated from salted fermented clams; benC (A8I4F4): ben C subunits; isolated from salted fermented clams) [Kim 2008]
Natural substrates and products in Chromohalobacter sp. HS-2: benzoate + [reduced NADPH-hemoprotein reductase] + O2 -> 2-hydro-1,2-dihydroxybenzoate + [oxidized NADPH-hemoprotein reductase] + H2O (product: cis-benzoate dihydrodiol is subsequently dehydrogenated to catechol which is cleaved further) [Kim 2008]
Metals and ions in Chromohalobacter sp. HS-2: NaCl (10% is optimal NaCl concentration for Chromohalobacter sp. strain HS-2) [Kim 2008]
Cloning in Chromohalobacter sp. HS-2: PCR amplification, expression in Escherichia coli BL21 (DE3) [Kim 2008]
Names used in Chromohalobacter sp. HS-2: benzoate 1,2-dioxygenase (product of genes benA (large subunit), benB (small subunit), benC (electron transfer component)) [Kim 2008]

Protein in Aspergillus niger UBC 814: studied in [Reddy 1975]
Substrates and products in Aspergillus niger UBC 814: benzoate + NADPH + H+ + O2 <=> 4-hydroxybenzoate + NADP+ + H2O [Reddy 1975]; benzoate + [reduced NADPH-hemoprotein reductase] + O2 -> 4-hydroxybenzoate + [oxidized NADPH-hemoprotein reductase] + H2O (specific for benzoate, NADPH is absolutely required, 30% activity with ascorbate as electron donor) [Reddy 1975]

Protein in Aspergillus niger N204: studied in [Van Den Brink 1996]
Substrates and products in Aspergillus niger N204: benzoate + [reduced NADPH-hemoprotein reductase] + O2 -> 4-hydroxybenzoate + [oxidized NADPH-hemoprotein reductase] + H2O [Van Den Brink 1996]

Protein in Cystobasidium minutum CBS 2177: gene CYP53B1 [Shiningavamwe 2006]
Natural substrates and products in Cystobasidium minutum CBS 2177: benzoic acid + [reduced NADPH-hemoprotein reductase] + O2 -> 4-hydroxybenzoic acid + [oxidized NADPH-hemoprotein reductase] + H2O [Shiningavamwe 2006]

Protein in Chromohalobacter sp. HS2: benA (A8I4E8), benB (A8I4F1), benC (A8I4F4) (benA (A8I4E8): ben A subunits; isolated from salted fermented clams; benB (A8I4F1): ben B subunits; isolated from salted fermented clams; benC (A8I4F4): ben C subunits; isolated from salted fermented clams) [Kim 2008]
Natural substrates and products in Chromohalobacter sp. HS2: benzoate + [reduced NADPH-hemoprotein reductase] + O2 -> 2-hydro-1,2-dihydroxybenzoate + [oxidized NADPH-hemoprotein reductase] + H2O (product: cis-benzoate dihydrodiol is subsequently dehydrogenated to catechol which is cleaved further) [Kim 2008]

References:
[Durham 1984] Durham, D.R. Initial reactions involved in the dissimilation of mandelate by Rhodotorula graminis (1984), J. Bacteriol., 160, 778-780.
[McNamee 1985] McNamee, C.; Durham, D.R. Properties of a membrane-associated benzoate-4-hydroxylase from Rhodotorula graminis (1985), Biochem. Biophys. Res. Commun., 129, 485-492.
[Reddy 1976] Reddy, C.C.; Vaidyanathan, C.S. Purification and properties of benzoate-4-hydroxylase from a soil pseudomonad (1976), Arch. Biochem. Biophys., 177, 488-498.
[Reddy 1975] Reddy, C.C.; Vaidyanathan, C.S. Purification, properties and induction of a specific benzoate-4-hydroxylase from Aspergillus niger (UBC 814) (1975), Biochim. Biophys. Acta, 384, 46-57.
[Shailubhai 1983] Shailubhai, K.; Sahasrabudhe, S.R.; Vora, K.A.; Modi, V.V. Degradation of chlorinated derivatives of phenoxyacetic acid and benzoic acid by Aspergillus niger (1983), FEMS Microbiol. Lett., 18, 279-282.
[Fukuda 1996] Fukuda, H.; Nakamura, K.; Sukita, E.; Ogawa, T.; Fujii, T. Cytochrome P450rm from Rhodotorula minuta catalyzes 4-hydroxylation of benzoate (1996), J. Biochem., 119, 314-318.
[Van Den Brink 1996] Van Den Brink, J.M.; Van Den Hondel, C.A.M.J.J.; Van Gorcom, R.F.M. Optimization of the benzoate-inducible benzoate p-hydroxylase cytochrome P450 enzyme system in Aspergillus niger (1996), Appl. Microbiol. Biotechnol., 46, 360-364.
[Faber 2001] Faber, B.W.; van Gorcom, R.F.; Duine, J.A. Purification and characterization of benzoate-para-hydroxylase, a cytochrome P450 (CYP53A1), from Aspergillus niger (2001), Arch. Biochem. Biophys., 394, 245-254.
[Shiningavamwe 2006] Shiningavamwe, A.; Obiero, G.; Albertyn, J.; Nicaud, J.M.; Smit, M. Heterologous expression of the benzoate para-hydroxylase encoding gene (CYP53B1) from Rhodotorula minuta by Yarrowia lipolytica (2006), Appl. Microbiol. Biotechnol., 72, 323-329.
[Matsuzaki 2005] Matsuzaki, F.; Wariishi, H. Molecular characterization of cytochrome P450 catalyzing hydroxylation of benzoates from the white-rot fungus Phanerochaete chrysosporium (2005), Biochem. Biophys. Res. Commun., 334, 1184-1190.
[Kim 2008] Kim, D.; Kim, S.W.; Choi, K.Y.; Lee, J.S.; Kim, E. Molecular cloning and functional characterization of the genes encoding benzoate and p-hydroxybenzoate degradation by the halophilic Chromohalobacter sp. strain HS-2 (2008), FEMS Microbiol. Lett., 280, 235-241.
[Berne 2012] Berne, S.; Podobnik, B.; Zupanec, N.; Novak, M.; Krasevec, N.; Turk, S.; Korosec, B.; Lah, L.; Suligoj, E.; Stojan, J.; Gobec, S.; Komel, R. Virtual screening yields inhibitors of novel antifungal drug target, benzoate 4-monooxygenase (2012), J. Chem. Inf. Model., 52, 3053-3063.
[Antunes 2016] Antunes, M.S.; Hodges, T.K.; Carpita, N.C. A benzoate-activated promoter from Aspergillus niger and regulation of its activity (2016), Appl. Microbiol. Biotechnol., 100, 5479-5489 .
[Korosec 2014] Korosec, B.; Sova, M.; Turk, S.; Krasevec, N.; Novak, M.; Lah, L.; Stojan, J.; Podobnik, B.; Berne, S.; Zupanec, N.; Bunc, M.; Gobec, S.; Komel, R. Antifungal activity of cinnamic acid derivatives involves inhibition of benzoate 4-hydroxylase (CYP53) (2014), J. Appl. Microbiol., 116, 955-966 .